MBD (methyl-CpG-binding domain (MBD)-containing protein family)
Signalling relations curated in SPIKE. Organism: Homo sapiens.

Family with members: MBD1, MBD2, MBD4, MECP2
Interacts with: metCpGs (CHIP) [PMID 16893950]